# Water, tritiated (USAN)
KEGG drug D06249
Also called: Tritiated water; Tritiotope (TN)

Efficacy
- Diagnostic aid, Radioactive agent

Cross-references
- PubChem: 47207907
